The effect of stressors is proposed to act via the potentiation of the ventral subiculum (vSub)-nucleus accumbens (NAc) pathway, inducing an increase in the population activity of dopaminergic neurons of the ventral tegmental area (VTA)
Hippocampus, amygdala and stress: Interacting systems that affect susceptibility to addiction. Pauline Belujon, et al. Ann N Y Acad Sci. ;1216:114-121. PMC3141575, F2

The effect of stressors is proposed to act via the potentiation of the ventral subiculum (vSub)-nucleus accumbens (NAc) pathway, inducing an increase in the population activity of dopaminergic neurons of the ventral tegmental area (VTA). The increased population activity underlies the increase in the behavioral response to psychostimulants. The activation of the vSub-NAc pathway can be induced by the locus coeruleus (LC)-norepinephrine (NE) system and/or the basolateral amygdala (BLA). Red arrows: glutamatergic excitatory inputs; Blue arrows: GABAergic inhibitory inputs.Abbreviations: CRF: corticotropin releasing factor; DA: dopamine; CeA: central nucleus of the amygdala; BNST: bed nucleus of the stria terminalis; PPTg: peducunlopontine tegmentum; VP: ventral pallidum
